Possible Homo sapiens genes, matched automatically to the figure's text: ACE2, ACE, ANGPT2, VPS51, AGTR1, PIK3CA, PIK3CB, PIK3CD, PIK3CG, PIK3R3, PIK3R4, PIK3R5, PIK3R6, PIK3R1, PIK3R2, PTPN6, NR0B2, AKT1, AKT2, AKT3, PTPN11, MAPK3, MAPK1, NFKB1

Caption: Role of exercise-regulated renin–angiotensin system (RAS) in amelioration of DN. (A) Development of diabetes leads to overactivation of the RAS in the kidney. ACE converts Ang I (secreted by the liver) into Ang II. Ang II, by binding to its receptor AT1R, has the effect of constricting blood vessels. The overactivation of Ang II/AT1R signaling can cause inflammation. ACE2 has antagonistic effects against ACE, which can degrade Ang II to produce the vasodilatory heptapeptide Ang-(1-7), an essential factor for maintaining renal function homeostasis. Upward yellow arrows mean up-regulation of its activity. (B) Exercise can decrease ACE activity and increase ACE2 activity. Increased ACE2 activity leads to high level of Ang-(1-7), whose binding to its receptor (MasR) results in effects opposite to Ang II. It inhibits ERK1/2 signaling pathways and ROS generation through SH2-containing protein tyrosine phos-phatase-1 (SHP1) and SHP2 of the Src family, and it also inhibits NF-κB signaling pathways and increases NO production, which leads to actions such as vasodilation and anti-fibrotic effects. Created with BioRender.com, accessed on 12 March 2024
Paper: Exercise in Diabetic Nephropathy: Protective Effects and Molecular Mechanism. Ruo-Ying Li, et al. Int J Mol Sci. 2024 Apr;25(7). PMC11012151, F3
Pathway figure: Exercise-regulated renin–angiotensin system (RAS) in amelioration of DN
